Retinol metabolism
Rattus norvegicus pathway, WikiPathways WP1297
This pathway was inferred from Homo sapiens pathway WP716(r30274)] with a 76% conversion rate.
Classified as: retinol metabolic pathway

This pathway is about carotenoid metabolism. It is mainly created by the NuGO focusteam on Carotenoid metabolism. Finally it was subject to a text mining workflow which added some additional entities.

Steps of the pathway (the order is not curated; it follows the arrows of the diagram):
1. beta-carotene leads to beta-carotene
2. ROL leads to ROL
3. Abcg5 leads to beta-carotene
4. RAL leads to ROL
5. beta-carotene leads to RE + dietary lipids + 9-cis ROL + 13,14 dehydro RAL + RE + Sult1a1 + 11-cis ROL (promoted by 9-cis ROL, RE + dietary lipids, beta-10'-apocarotenal, Npc1l1, 13,14 dehydro RAL, all-trans ROL)
6. beta-carotene leads to beta-10'-apocarotenal
7. lycopene inhibits Bcmo1 (Bco1)
8. canthaxanthin inhibits Bcmo1 (Bco1)
9. Nuclear receptors leads to PPAR pathways
10. all-trans ROL leads to 13,14 dehydro ROL
11. 11-cis ROL leads to 11-cis RAL
12. 13,14 dehydro RAL leads to 13,14 dehydro RA

Also drawn, without a connecting line: lutein; Scarb1; Cd36; Abcg8; Bcmo1 (Bco1); Lrat; Lpl; beta-cryptoxanthin; MAPK; Bcdo2; cryptoxanthin; Vitamin D3; alpha-carotene; zeaxanthin; ARAT; Aldh1a1; Dhrs3; astaxanthin; Rxra; Rara; Aldh1a2; Rxrb; RARb; Adh1 (Adh1c); Aldh1a3; violaxanthin; Rxrg; Rarg; Retsat; Adh4; Rpe65; Rdh5; Rdh8; Cyp26a1; Rdh10; Cyp26b1; Rdh12; Cyp2e1; Sult2b1; Rlbp1; Crabp1; Rbp1; Crabp2; Rbp2; Rbp4; Rbp7

Gene products (38): Bco1, Rbp7, Aldh1a1, Rara, Aldh1a2, Abcg8, Rdh12, Rdh5, Dhrs3, Cyp26b1, Npc1l1, Aldh1a3, Abcg5, Lpl, Cyp2e1, Rpe65, Scarb1, Sult2b1, Lrat, Rxrb, Rdh10, Retsat, Rbp1, Rxra, Adh4, Sult1a1, Cyp26a1, Cd36, Rarg, Rdh8, Adh1c, Rxrg, Crabp2, Crabp1, Rlbp1, Rbp2, Rbp4, Rarb

Small molecules: beta-carotene (CHEBI:17579), beta-cryptoxanthin (HMDB0002268), zeaxanthin (HMDB0002789), lutein (HMDB0003233), lycopene (HMDB0003000), Vitamin D3 (HMDB0000876), cryptoxanthin (HMDB0002268), violaxanthin (HMDB0003101), canthaxanthin (HMDB0003154), astaxanthin (HMDB0002204), alpha-carotene (HMDB0003993)

Diagram labels: chylomicron; Enterocyte; RE + dietary lipids; Blood; Liver/other organs; Nucleus; all-trans RAL; all-trans RA; RPE-specific; 9-cis RAL; 9-cis RA; 11-cis binding protein; Cytochrome P450 family; RA-binding proteins; ROL-binding proteins; all-trans-4-oxo RA; all-trans-4-oxo dehydro RA; ROL=retinol; RAL=retinaldehyde, RA = retinoic acid, RE = retinyl ester, RPE = retinal pigment epithelium
Literature for components:
- zeaxanthin: PMID 3372162, 1444060, 8030600, 9828775
- lutein: PMID 3372162, 1595584, 1416048
- Vitamin D3: PMID 8483266, 12424335, 9627692, 2353161, 10227052, 11585356, 3019190, 8469562
- alpha-carotene: PMID 8017322, 12937841, 8878137, 9453379, 1669523, 12806616, 8948389
References:
- Amir H et al. (1999) Lycopene and 1,25-dihydroxyvitamin D3 cooperate in the inhibition of cell cycle progression and induction of differentiation in HL-60 leukemic cells. Nutr Cancer. PMID 10227052
- Khachik F et al. (1992) Separation and identification of carotenoids and their oxidation products in the extracts of human plasma. Anal Chem. PMID 1416048
- Bendich A et al. (1989) Biological actions of carotenoids. FASEB J. PMID 2656356
- Micozzi MS et al. (1992) Plasma carotenoid response to chronic intake of selected foods and beta-carotene supplements in men. Am J Clin Nutr. PMID 1595584
- . PMID 2353161
- Balmer JE et al. (2002) Gene expression regulation by retinoic acid. J Lipid Res. PMID 12401878
- . PMID 9828775
- Boosalis MG et al. (1996) Acute phase response and plasma carotenoid concentrations in older women: findings from the nun study. Nutrition. PMID 8878137
- Ruhl CE et al. (2003) Relation of elevated serum alanine aminotransferase activity with iron and antioxidant levels in the United States. Gastroenterology. PMID 12806616
- Johansson S et al. (2001) Vitamin A antagonizes calcium response to vitamin D in man. J Bone Miner Res. PMID 11585356
- Czeczuga-Semeniuk E et al. (2003) Preliminary identification of carotenoids in malignant and benign neoplasms of the breast and surrounding fatty tissue. Neoplasma. PMID 12937841
- Olmedilla B et al. (1994) Seasonal and sex-related variations in six serum carotenoids, retinol, and alpha-tocopherol. Am J Clin Nutr. PMID 8017322
- . PMID 8469562
- Hidiroglou M et al. (1986) Interrelationships among liposoluble vitamins in ruminants. Am J Vet Res. PMID 3019190
- . PMID 8030600
- Torma H et al. (1996) Vitamin D analogs affect the uptake and metabolism of retinol by human epidermal keratinocytes in culture. J Investig Dermatol Symp Proc. PMID 9627692
- . PMID 12424335
- VandenLangenberg GM et al. (1996) Influence of using different sources of carotenoid data in epidemiologic studies. J Am Diet Assoc. PMID 8948389
- Huet F et al. (1997) Vitamin A deficiency and nocturnal vision in teenagers with cystic fibrosis. Eur J Pediatr. PMID 9453379
- . PMID 8483266
- . PMID 1669523
- Sies H et al. (1992) Antioxidant functions of vitamins. Vitamins E and C, beta-carotene, and other carotenoids. Ann N Y Acad Sci. PMID 1444060
- Handelman GJ et al. (1988) Carotenoids in the human macula and whole retina. Invest Ophthalmol Vis Sci. PMID 3372162